MNXR118881: reaction in the MetaNetX namespace

Reaction: an ecdysteroid 22-phosphate + H2O = an ecdysteroid + phosphate
Mass and charge balanced.
EC numbers: 3.1.3

The same reaction in each source database:
- MetaCyc RXN-14734: an ecdysteroid 22-phosphate + H2O => an ecdysteroid + phosphate
